CD46 signalling
Organism: Mus musculus
Source: CellChatDB v2

Ligand -> receptor pairs (+ joins subunits):
1. Cd46 -> Jag1 (cell-cell contact; PMID 23086448)

Ligand-side genes: Cd46 (Membrane cofactor protein)
Receptor genes: Jag1 (Protein jagged-1)